Caption: Golgi defects may contribute to AD disease development. APP expression and processing cause Aβ accumulation when BACE1 activity is increased or Aβ clearance is decreased (1), which induces Golgi fragmentation through modification of GRASP65 and other Golgi structural proteins (2), which in turn increases Aβ production by enhancing amyloidogenic cleavage (3). This deleterious feedback loop would impair the integrity of the secretory pathway for sorting, trafficking and modifications of many essential proteins (4), which may compromise neuronal function, activate inflammatory responses, or cause neuronal cell death (5). Therefore, rescue of Golgi structure may reduce Aβ production and delay AD development (6) (adapted and modified from []).
Paper: Golgi defects enhance APP amyloidogenic processing in Alzheimer’s disease. Gunjan Joshi, et al. Bioessays. ;37(3):240-247. PMC4407201, F3
Pathway figure: Golgi defects may contribute to AD disease development
